EC 1.3.1.6: fumarate reductase (NADH) (BRENDA) (part 2 of 2)
Reaction: succinate + NAD+ = fumarate + NADH + H+

Pessanha, M.; Rothery, E.L.; Miles, C.S.; Reid, G.A.; Chapman, S.K.; Louro, R.O.; Turner, D.L.; Salgueiro, C.A.; Xavier, A.V. Tuning of functional heme reduction potentials in Shewanella fumarate reductases (2009), Biochim. Biophys. Acta, 1787, 113-120.
Organisms: Shewanella frigidimarina, Shewanella frigidimarina NCIMB400, Shewanella oneidensis, Shewanella oneidensis MR-1 / ATCC 700550
Natural substrates and products: succinate + NAD+ <=> fumarate + NADH + H+ [Shewanella oneidensis, Shewanella frigidimarina, Shewanella frigidimarina NCIMB400, Shewanella oneidensis MR-1 / ATCC 700550]
Cofactors: FAD (the enzyme displays two redox active domains, one containing four c-type hemes and another containing FAD at the catalytic site) [Shewanella oneidensis, Shewanella frigidimarina]; NAD+ [Shewanella oneidensis, Shewanella frigidimarina]; NADH [Shewanella oneidensis, Shewanella frigidimarina]; tetraheme flavocytochrome c3 (the enzyme displays two redox active domains, one containing four c-type hemes and another containing FAD at the catalytic site. The redox behaviour of the fumarate reductase is similar and dominated by a strong interaction between hemes II and III. This interaction facilitates a sequential transfer of two electrons from the heme domain to FAD via heme IV) [Shewanella oneidensis, Shewanella frigidimarina]
KM: redox pattern and thermodynamics, overview [Shewanella oneidensis, Shewanella frigidimarina]
Function: the enzyme displays two redox active domains, one containing four c-type hemes and another containing FAD at the catalytic site. The redox behaviour of the fumarate reductase is similar and dominated by a strong interaction between hemes II and III. This interaction facilitates a sequential transfer of two electrons from the heme domain to FAD via heme IV [Shewanella oneidensis, Shewanella frigidimarina]
Localisation: periplasm [Shewanella oneidensis, Shewanella frigidimarina]; soluble [Shewanella oneidensis, Shewanella frigidimarina]
Subunits: monomer (the enzyme displays two redox active domains, one containing four c-type hemes and another containing FAD at the catalytic site) [Shewanella oneidensis, Shewanella frigidimarina]
Names used: fumarate reductase [Shewanella oneidensis, Shewanella frigidimarina]

Vieites, M.; Smircich, P.; Parajon-Costa, B.; Rodriguez, J.; Galaz, V.; Olea-Azar, C.; Otero, L.; Aguirre, G.; Cerecetto, H.; Gonzalez, M.; Gomez-Barrio, A.; Garat, B.; Gambino, D. Potent in vitro anti-Trypanosoma cruzi activity of pyridine-2-thiol N-oxide metal complexes having an inhibitory effect on parasite-specific fumarate reductase (2008), J. Biol. Inorg. Chem., 13, 723-735.
Organisms: Trypanosoma cruzi
Natural substrates and products: fumarate + NADH + H+ -> succinate + NAD+ (parasite-specific enzyme, succinate is one of the main respiratory substrates and is therefore required by the parasite for energy production)
Inhibitors (-): Pd-(pyridine-2-thiol N-oxide)2 (inhibitory effect of metal-pyridine-2-thiol N-oxide complexes, marked increase is obeserved in the inhibitory effect with respect to that of the free ligand, inhibition in a dose-dependent manner, a clear relief of the growth inhibition produced by the metal-mpo complex is observed in the presence of 5 mM succinate); Pt-(pyridine-2-thiol N-oxide)2 (inhibitory effect of metal-pyridine-2-thiol N-oxide complexes, inhibition observed 2 is similar to that obtained with the ligand alone, a clear relief of the growth inhibition produced by the metal-mpo complex is observed in the presence of 5 mM succinate); pyridine-2-thiol N-oxide (2-mercaptopyridine N-oxide (mpo) is a bioactive ligand with a potential as antitrypanosomal agent); sodium pyridine-2-thiol N-oxide (inhibitory effect of the sodium salt)
Source tissue: epimastigote
pH optimum: 7 (assay at)
Application: drug development (lack of NADH-fumarate reductase in mammalian cells provides an interesting target against Chagas disease)
Names used: NADH-fumarate reductase

Tomitsuka, E.; Kita, K.; Esumi, H. The NADH-fumarate reductase system, a novel mitochondrial energy metabolism, is a new target for anticancer therapy in tumor microenvironments (2010), Ann. N. Y. Acad. Sci., 1201, 44-49.
Organisms: Homo sapiens
Natural substrates and products: succinate + NAD+ <=> fumarate + NADH + H+
Cofactors: NAD+; NADH
Inhibitors (-): pyrvinium pamoate (an anthelmintic drug, has an anticancer effect within tumor-mimicking microenvironments, biological mechanism of pyrvinium is the inhibition of the NADH-fumarate reductase system. Under normal conditions, pyrvinium pamoate activates complex II activity and inhibits complex I activity. Pyrvinium pamoate activates the mitochondrial respiratory chain via complex II, despite inhibiting complex I. In cancer cells under hypoxic and glucose-deprived conditions, the activation of SQR by pyrvinium pamoate disappeared and NADH-fumarate reductase activity is inhibited. Pyrvinium pamoate becomes cytotoxic to cancer cells under tumor microenvironmental conditions)
Function: metabolism (the enzyme is part of the NADH-fumarate reductase system in cancer cell microenvironments, with deficiencies of critical nutrients and hypoxia, where it is important for maintaining mitochondrial energy metabolism, overview. The NADH-fumarate reductase system is the function of complex II)
Localisation: mitochondrion
Source tissue: pancreatic cancer cell
Application: medicine (the enzyme is a target in anticancer therapy)
Names used: NADH-FR; NADH-fumarate reductase

Weingarten, R.A.; Taveirne, M.E.; Olson, J.W. The dual-functioning fumarate reductase is the sole succinate:quinone reductase in Campylobacter jejuni and is required for full host colonization (2009), J. Bacteriol., 191, 5293-5300.
Organisms: Campylobacter jejuni, Campylobacter jejuni NCTC 11168
Protein: frdB (Q0PBA0), frdA (Q0PBA1), frdC (Q0PBA2) (frdB (Q0PBA0): fumarate reductase iron-sulfur protein; gene Cj0410 or frdB; frdA (Q0PBA1): fumarate reductase subunit A; gene Cj0409 or frdA; frdC (Q0PBA2): fumarate reductase subunit B; gene Cj0408 or frdC) [Campylobacter jejuni, Campylobacter jejuni NCTC 11168]
Natural substrates and products: succinate + NAD+ <=> fumarate + NADH + H+ [Campylobacter jejuni, Campylobacter jejuni NCTC 11168]
Substrates and products: FRD activity is measured as the change in absorbance produced by the oxidation of reduced benzyl viologen [Campylobacter jejuni, Campylobacter jejuni NCTC 11168]
Cofactors: NAD+ [Campylobacter jejuni]; NADH [Campylobacter jejuni]
Function: the frdA::cat strain is completely deficient in succinate dehydrogenase activity in vitro and is unable to perform whole-cell succinate-dependent respiration. The mutant strain is also unable to grow with the characteristic wild-type biphasic growth pattern and exhibits only the first growth phase, which is marked by the consumption of aspartate, serine, and associated organic acids [Campylobacter jejuni]
Names used: fumarate reductase [Campylobacter jejuni]

Tomitsuka, E.; Kita, K.; Esumi, H. Regulation of succinate-ubiquinone reductase and fumarate reductase activities in human complex II by phosphorylation of its flavoprotein subunit (2009), Proc. Jpn. Acad. Ser. B, 85, 258-265.
Organisms: Homo sapiens
Natural substrates and products: succinate + NAD+ <=> fumarate + NADH + H+
Substrates and products: FRD activity is measured as the change in absorbance produced by the oxidation of reduced methyl viologen
Cofactors: FAD (flavoprotein subunit required for FRD activity, the subunit is phosphorylated for enzyme activity); NAD+; NADH
Activators (+): FRD activity increases significantly when cancer cells are cultured under hypoxic and glucose-deprived conditions
Specific activity: FRD activity in mitochondria from DLD-1 cells under tumor-mimicking microenvironmental conditions
Function: physiological function (complex II catalyzes the reduction of fumarate, which is the reverse of the reaction catalyzed by succinate-ubiquinone reductase, SQR, as the final step enzyme in the NADH-fumarate reductase system)
Localisation: mitochondrion
Source tissue: CAPAN-1 cell (pancreatic cancer cells); DLD-1 cell (colorectal cancer cells); fibroblast; Hep-G2 cell (hepatocellular carcinoma cells); HT-29 cell (colorectal cancer cells); cancer cells have higher FRD activity levels than the normal fibroblast cells; PANC-1 cell (pancreatic cancer cells); PSN-1 cell (pancreatic cancer cells)
Post-translational modification: phosphoprotein (phosphorylation of the flavoprotein subunit is required for enzyme activity. Treatment with phosphatase causes the dephosphorylation of flavoprotein subunit, with a concomitant increase in succinate-ubiquinone reductase activity, whereas FRD activity decreases)
pH optimum: 7.5 (assay at)
Purification: native enzyme from cancer cell mitochondria
Names used: FRD; fumarate reductase

Tomitsuka, E.; Kita, K.; Esumi, H. An anticancer agent, pyrvinium pamoate inhibits the NADH-fumarate reductase system - a unique mitochondrial energy metabolism in tumour microenvironments (2012), J. Biochem., 152, 171-183.
Organisms: Homo sapiens
Inhibitors (-): pyrvinium pamoate (anthelmintic, has an anti-cancer effect within tumour-mimicking microenvironments. Pyrvinium pamoate inhibits NADH-fumarate reductase activities in both parasites and mammalian mitochondria and increases the activity of complex II, succinate-ubiquinone reductase, which is part of fumarate reductase, in mitochondria from human cancer cells cultured under normoxia-normoglycemic conditions but not under hypoxia-hypoglycemic conditions)
IC50: 0.0005 mM for pyrvinium pamoate (pH 7.5, 30°C)
Localisation: mitochondrion
Source tissue: DLD-1 cell (under hypoxic-hypoglycemic conditions, NADH-fumarate reductase activity increases, whereas NADH-oxidase activity decreases); Hep-G2 cell (under hypoxic-hypoglycemic conditions, NADH-fumarate reductase activity increases, whereas NADH-oxidase activity decreases); PANC-1 cell (under hypoxic-hypoglycemic conditions, NADH-fumarate reductase activity increases, whereas NADH-oxidase activity decreases)
Application: medicine (pyrvinium pamoate has an anti-cancer effect within tumour-mimicking microenvironments. Pyrvinium pamoate inhibits NADH-fumarate reductase activities in both parasites and mammalian mitochondria and increases the activity of complex II, succinate-ubiquinone reductase, which is part of fumarate reductase, in mitochondria from human cancer cells cultured under normoxia-normoglycemic conditions but not under hypoxia-hypoglycemic conditions)

Edwards, C.; Copes, N.; Brito, A.; Canfield, J.; Bradshaw, P. Malate and fumarate extend lifespan in Caenorhabditis elegans (2013), PLoS ONE, 8, e58345.
Organisms: Caenorhabditis elegans
Function: physiological function (the increased longevity of worms provided by malate addition does not occur in fumarase fum-1, glyoxylate shunt gei-7, succinate dehydrogenase flavoprotein sdha-2, or soluble fumarate reductase F48E8.3 RNAi knockdown worms. Therefore, to increase lifespan, malate must be first converted to fumarate, then fumarate must be reduced to succinate by soluble fumarate reductase and the mitochondrial electron transport chain complex II. Fumarate reduction, glyoxylate shunt activity, and mild mitochondrial uncoupling likely contribute to the lifespan extension induced by malate and fumarate by increasing the amount of oxidized NAD and FAD cofactors)

Mori, M.; Morimoto, H.; Kim, Y.; Ui, H.; Nonaka, K.; Masuma, R.; Sakamoto, K.; Kita, K.; Tomoda, H.; Shiomi, K.; Omura, S. Ukulactones A and B, new NADH-fumarate reductase inhibitors produced by Penicillium sp. FKI-3389 (2011), Tetrahedron, 67, 6582-6586.
Organisms: Ascaris suum
Inhibitors (-): ukulactone A (polyketide isolated from a culture broth of Penicillium sp. FKI-3389, shows potent inhibitory activity); ukulactone B (polyketide isolated from a culture broth of Penicillium sp. FKI-3389. Inhibitory activity is 200 times weaker than that of epimer ukulactone A)
IC50: 0.0000024 mM for ukulactone A (pH 7.0, 37°C); 0.00047 mM for ukulactone B (pH 7.0, 37°C)

Yang, L.; Luebeck, M.; Ahring, B.K.; Luebeck, P.S. Enhanced succinic acid production in Aspergillus saccharolyticus by heterologous expression of fumarate reductase from Trypanosoma brucei (2016), Appl. Microbiol. Biotechnol., 100, 1799-1809.
Organisms: Trypanosoma brucei
Protein: Q8ITL2
Natural substrates and products: fumarate + NADH + H+ -> succinate + NAD+
Cofactors: NADH
Cloning: expressed in Aspergillus saccharolyticus
Names used: FRD; fumarate reductase

Liu, W.C.; Wang, Y.Y.; Liu, J.H.; Ke, A.B.; Zheng, Z.H.; Lu, X.H.; Luan, Y.S.; Xiu, Z.L.; Dong, Y.S. Wortmannilactones I-L, new NADH-fumarate reductase inhibitors, induced by adding suberoylanilide hydroxamic acid to the culture medium of Talaromyces wortmannii (2016), Bioorg. Med. Chem. Lett., 26, 5328-5333.
Organisms: Ascaris suum
Natural substrates and products: fumarate + NADH + H+ -> succinate + NAD+
Cofactors: NADH
Inhibitors (-): pyrvinium pamoate; wortmannilactone E; wortmannilactone F; wortmannilactone H; wortmannilactone I; wortmannilactone J; wortmannilactone K; wortmannilactone L
IC50: 0.0005 mM for pyrvinium pamoate (pH and temperature not specified in the publication); 0.00084 mM for wortmannilactone J (pH and temperature not specified in the publication); 0.00084 mM for wortmannilactone L (pH and temperature not specified in the publication); 0.00085 mM for wortmannilactone I (pH and temperature not specified in the publication); 0.00135 mM for wortmannilactone K (pH and temperature not specified in the publication)
Names used: NADH-fumarate reductase; NFRD

Kaifuchi, S.; Mori, M.; Nonaka, K.; Masuma, R.; ?mura, S.; Shiomi, K. Ukulactone C, a new NADH-fumarate reductase inhibitor produced by Talaromyces sp. FKI-6713 (2015), J. Gen. Appl. Microbiol., 61, 57-62.
Organisms: Ascaris suum
Natural substrates and products: fumarate + NADH + H+ -> succinate + NAD+
Substrates and products: fumarate + NADH + H+ -> succinate + NAD+
Cofactors: NADH
Inhibitors (-): ukulactone A; ukulactone B; ukulactone C
Names used: FRD; NADH-fumarate reductase
IC50 (mM): 0.0000024 pH and temperature not specified in the publication Ascaris suum ukulactone A 0.000062 pH and temperature not specified in the publication Ascaris suum ukulactone C 0.00047 pH and temperature not specified in the publication Ascaris suum ukulactone B

Salusjaervi, L.; Kaunisto, S.; Holmstroem, S.; Vehkomaeki, M.L.; Koivuranta, K.; Pitkaenen, J.P.; Ruohonen, L. Overexpression of NADH-dependent fumarate reductase improves D-xylose fermentation in recombinant Saccharomyces cerevisiae (2013), J. Ind. Microbiol. Biotechnol., 40, 1383-1392.
Organisms: Trypanosoma brucei
Protein: Q8ITL2
Natural substrates and products: fumarate + NADH + H+ -> succinate + NAD+
Cofactors: NADH
Localisation: glycosome
Names used: FRD; NADH-dependent fumarate reductase

Kim, S.H.; Mamuad, L.L.; Kim, D.W.; Kim, S.K.; Lee, S.S. Fumarate reductase-producing Enterococci reduce methane production in rumen fermentation in vitro (2016), J. Microbiol. Biotechnol., 26, 558-566.
Organisms: Enterococcus faecalis, Enterococcus faecalis SROD5, Enterococcus faecium, Enterococcus faecium SROD
Natural substrates and products: fumarate + NADH + H+ -> succinate + NAD+ [Enterococcus faecalis, Enterococcus faecium, Enterococcus faecalis SROD5, Enterococcus faecium SROD]
Cofactors: NADH [Enterococcus faecalis, Enterococcus faecium]

Merlino, A.; Vieites, M.; Gambino, D.; Coitino, E.L. Homology modeling of T. cruzi and L. major NADH-dependent fumarate reductases: ligand docking, molecular dynamics validation, and insights on their binding modes (2014), J. Mol. Graph. Model., 48, 47-59.
Organisms: Leishmania major, Trypanosoma cruzi, Trypanosoma cruzi CL Brener
Protein: LMJF_35_0830 (E9AEQ8) [Leishmania major]; Tc00.1047053508535.10 (Q4CYX1) [Trypanosoma cruzi, Trypanosoma cruzi CL Brener]
Natural substrates and products: fumarate + NADH + H+ => succinate + NAD+ [Trypanosoma cruzi, Leishmania major, Trypanosoma cruzi CL Brener]
Cofactors: NADH [Trypanosoma cruzi, Leishmania major]
Inhibitors (-): licochalcone A [Leishmania major, Trypanosoma cruzi]; Pd(2-mercaptopyridine N-oxide)2 [Leishmania major, Trypanosoma cruzi]; Pt(2-mercaptopyridine N-oxide)2 [Leishmania major, Trypanosoma cruzi]; VO(2-mercaptopyridine N-oxide)2 [Leishmania major, Trypanosoma cruzi]
Ki: 0.0132 mM for licochalcone A (pH and temperature not specified in the publication) [Leishmania major]; 0.0793 mM for Pd(2-mercaptopyridine N-oxide)2 (pH and temperature not specified in the publication) [Trypanosoma cruzi]; 0.101 mM for Pt(2-mercaptopyridine N-oxide)2 (pH and temperature not specified in the publication) [Trypanosoma cruzi]; 0.109 mM for VO(2-mercaptopyridine N-oxide)2 (pH and temperature not specified in the publication) [Trypanosoma cruzi]; 0.111 mM for VO(2-mercaptopyridine N-oxide)2 (pH and temperature not specified in the publication) [Leishmania major]; 0.122 mM for Pd(2-mercaptopyridine N-oxide)2 (pH and temperature not specified in the publication) [Leishmania major]; 0.131 mM for Pt(2-mercaptopyridine N-oxide)2 (pH and temperature not specified in the publication) [Leishmania major]
Names used: NADH-dependent fumarate reductase [Trypanosoma cruzi, Leishmania major]

Serebryakova, M.V.; Bertsova, Y.V.; Sokolov, S.S.; Kolesnikov, A.A.; Baykov, A.A.; Bogachev, A.V. Catalytically important flavin linked through a phosphoester bond in a eukaryotic fumarate reductase (2018), Biochimie, 149, 34-40 .
Organisms: Leptomonas pyrrhocoris
Protein: ABB37_00293 (A0A0N0E041)
Substrates and products: fumarate + NADH + H+ -> succinate + NAD+
Cofactors: FMN (covalently linked to Ser9 residue)
Variants: S9N (Ser9 replacement abolishes the flavinylation and fumarate reductase activity of FRD)
Subunits: x * 94000, His-tagged recombinant protein
pI: 8.9 (calculated from sequnce)
Cloning: expression in Saccharomyces cerevisiae
Names used: ABB37_00293; FRD; KPA86010

Bertsova, Y.; Oleynikov, I.; Bogachev, A. A new water-soluble bacterial NADH fumarate oxidoreductase (2020), FEMS Microbiol. Lett., 367, fnaa175 .
Organisms: Klebsiella pneumoniae, Klebsiella pneumoniae 342
Protein: KPK_2907 (B5XRB0) [Klebsiella pneumoniae, Klebsiella pneumoniae 342]
Substrates and products: fumarate + NADH + H+ -> succinate + NAD+ [Klebsiella pneumoniae, Klebsiella pneumoniae 342]
Cofactors: FMN [Klebsiella pneumoniae]; no cofactor: NADPH [Klebsiella pneumoniae]; NADH (NADH is an inherent electron donor for the enzyme) [Klebsiella pneumoniae]
Function: physiological function (aerobic incubation of FRD with NADH results in O2 consumption. Fumarate reductase activity of FRD significantly exceeds its NADH dehydrogenase activity. During the catalysis of NADH:fumarate oxidoreductase reaction, FRD turnover is limited by a very low rate (about 10/s) of electron transfer between the noncovalently and covalently bound FMN moieties) [Klebsiella pneumoniae]
Expression: up-regulated (induction of FRD synthesis is observed only under anaerobic conditions in the presence of fumarate or malate) [Klebsiella pneumoniae]
pH optimum: 6-6.5 (oxidation of NADH) [Klebsiella pneumoniae]
Names used: KPK_2907 [Klebsiella pneumoniae]